# ectonucleoside triphosphate diphosphohydrolase 4
KEGG ortholog K12305
Symbol: ENTPD4, LALP70
EC: 3.6.1.6

## Reactions catalysed
  UDP + H2O <=> UMP + Orthophosphate (R00155)
  GDP + H2O <=> GMP + Orthophosphate (R00328)
  IDP + H2O <=> IMP + Orthophosphate (R00961)

## Pathways
  Purine metabolism (map00230)
  Pyrimidine metabolism (map00240)
  Metabolic pathways (map01100)
  Nucleotide metabolism (map01232)
  Lysosome (map04142)

## Functional classification
  Enzymes > 3. Hydrolases > 3.6  Acting on acid anhydrides > 3.6.1  In phosphorus-containing anhydrides > 3.6.1.6  nucleoside diphosphate phosphatase

## Genes in model organisms
  Homo sapiens (human): ENTPD4
  Mus musculus (house mouse): Entpd4b, Entpd4
  Caenorhabditis elegans (nematode): mig-23
  Rattus norvegicus (rat): Entpd4
  Danio rerio (zebrafish): entpd4

## Cross-references
  GO: 0017110

## References
  Wang TF and Guidotti G. Golgi localization and functional expression of human uridine diphosphatase. J Biol Chem 273:11392-9 (1998) PMID:9556635
